Pathway: polypeptide chain elongation
Organism: Yersinia pestis bv. Antiqua (strain Angola)

Class: Protein biosynthesis

Member: Elongation factor P, gene efp (YpAngola_A0719), UniProt A9QYP8
  Location: Cytoplasm
  Function: Involved in peptide bond synthesis. Alleviates ribosome stalling that occurs when 3 or more consecutive Pro residues or the sequence PPG is present in a protein, possibly by augmenting the peptidyl transferase activity of the ribosome. Modification of Lys-34 is required for alleviation.
  Evidence for the pathway: by sequence model
